Biotransformation rule bt0405: Hydrazonoethanoate derivative -> Formylhydrazine derivative + Glyoxylate derivative (EAWAG-BBD)

Aerobic Likelihood: Likely
EAWAG-BBD Reaction(s):
- 2-(Acetylhydrazinylidene)-2-phenylacetate (CC(=O)N\N=C(/C([O-])=O)c1ccccc1) + H2O => Benzoylformate ([O-]C(=O)C(=O)c1ccccc1) + C2H6N2O; catalysed by benzoylformate deaminohydrolase (EC 3.5.3.-); reference: Blecher,R.; Koch,U.; Lingens, F. Microbial and Abiotic Degradation of Triazinone Herbicide Metamitron. Zeitschrift fur Pflanzenkrankheiten und Pflanzenschutz, 86: 93-102 (1979).
Enzymes whose known reactions match this rule in silico (enviLink): benzoylformate deaminohydrolase (EC 3.5.3.-).